Organism: Homo sapiens
Source: DisGeNet, disease

Members (4):
1. IRF3, TICAM1, TRAF3, UNC93B1

Category: Herpetic Acute Necrotizing Encephalitis